A KEGG ortholog group

Pathways:
Mycolic acid biosynthesis (map00074)

This ortholog is F420-dependent hydroxymycolic acid dehydrogenase.
KEGG ortholog K00120
Symbol: fgd2
EC: 1.1.98.-

Genes in model organisms:
Mycobacterium tuberculosis H37Rv: fgd2

Cross-references:
COG: COG2141

References:
Purwantini E and Mukhopadhyay B. Rv0132c of Mycobacterium tuberculosis encodes a coenzyme F420-dependent hydroxymycolic acid dehydrogenase. PLoS One 8:e81985 (2013) PMID:24349169
